Androsterone (cpd00409) in ModelSEED biochemistry

formula C19H30O2, charge 0, mass 290.0; SMILES C[C@]12CC[C@@H](O)C[C@@H]1CC[C@@H]1[C@@H]2CC[C@]2(C)C(=O)CC[C@@H]12; InChIKey QGXBDMJGAMFCBF-HLUDHZFRSA-N

Synonyms: (3alpha,5alpha)-3-hydroxyandrostan-17-one; 3-epihydroxyetioallocholan-17-one; 3alpha-Hydroxy-5alpha-androstan-17-one; 3alpha-hydroxy-5alpha-androstan-17-one; 3alpha-hydroxyetioallocholan-17-one; 5alpha-androstane-3alpha-ol-17-one; 5alpha-androsterone; Androkinine

KEGG C00523; MetaCyc ANDROSTERONE; ChEBI 16032; BiGG andrstrn

Formed in:
- NAD + 3alpha-androstanediol <=> NADH + H+ + Androsterone (rxn51485)
- O2 + Reduced flavin + 17-hydroxybrexanolone <=> H2O + Acetate + 2 H+ + Androsterone + Flavin (rxn60372)
Consumed in:
- NAD + Androsterone <=> NADH + H+ + Androstanedione (rxn01793, EC 1.1.1.209, 1.1.1.213)
- NADP + Androsterone <=> NADPH + H+ + Androstanedione (rxn01794, EC 1.1.1.209, 1.1.1.213)
- UDPglucuronate + Androsterone <=> UDP + H+ + Androsterone glucuronide (rxn01795, EC 2.4.1.17)
- Androsterone + NAD-P-OR-NOP <=> H+ + Androstanedione + NADH-P-OR-NOP (rxn16865, EC 1.1.1.209, 1.1.1.213)
- Androsterone + Acceptor <=> DHA + Donor-H2 (rxn23145, EC 1.3.99.5)
- NADP + Androsterone <=> NADPH + H+ + DHA (rxn43917)
- NADPH + H+ + Androsterone <=> NADP + 3alpha-androstanediol (rxn51492)
- 3-phosphoadenylylsulfate + Androsterone <=> Adenosine 3-5-bisphosphate + H+ + 3alpha-sulfooxy-5alpha-androstan-17-one (rxn54905)